A KEGG ortholog group

Pathways:
  MAPK signaling pathway (map04010)

Diseases:
  Neurocardiofaciodigital syndrome (H02763)

Functional classification:
  KEGG Orthology (KO) > Brite Hierarchies > Protein families: metabolism > Protein kinases
  Enzymes > 2. Transferases > 2.7  Transferring phosphorus-containing groups > 2.7.11  Protein-serine/threonine kinases > 2.7.11.1  non-specific serine/threonine protein kinase
  Protein kinases > Serine/threonine kinases: CAMK group > MAPKAPK family [OT]

The ortholog described above: mitogen-activated protein kinase-activated protein kinase 5
KEGG ortholog K04442
Symbol: MAPKAPK5, PRAK
EC: 2.7.11.1

Genes in model organisms:
  Homo sapiens (human): MAPKAPK5
  Mus musculus (house mouse): Mapkapk5
  Rattus norvegicus (rat): Mapkapk5
  Danio rerio (zebrafish): mapkapk5

References:
  Ni H et al. MAPKAPK5, a novel mitogen-activated protein kinase (MAPK)-activated protein kinase, is a substrate of the extracellular-regulated kinase (ERK) and p38 kinase. Biochem Biophys Res Commun 243:492-6 (1998) PMID:9480836
